MNXR186495: acetate--[acyl-carrier protein] ligase

Reaction: diphosphate + AMP + Malonate-Decarboxylases-Acetyl-Form = acetate + ATP + Holo-malonate-decarboxylases
Mass and charge balanced.
EC numbers: 6.2.1.35 (acetate--[acyl-carrier protein] ligase)

The same reaction in each source database:
- ModelSEED rxn45773: ATP + Acetate + Holo-malonate-decarboxylases = PPi + AMP + H+ + Malonate-Decarboxylases-Acetyl-Form
